HAUS complex
Type: complex
Organism: Homo sapiens
Identifier: SIGNOR-C281
Members: HAUS5, HAUS3, HAUS6, HAUS1, HAUS7, HAUS8, HAUS4, HAUS2

Targets:
1. HAUS complex (complex) up-regulates the activity of NEDD1 by relocalization. PMID 19427217, PMID 19369198